A mathematical model


Rules and equations
- d(qB1)/dt = Am * PermB * (B1 - B2) * (-1e-06)
- d(V1)/dt = Lp * Am * (p1 - p2 - RT * (A1 - A2 + B1 - B2) * 1e-06) * (-1)
- p1 = p1zero + (V1 - V1zero) * Elast1
- p2 = p2zero + (V2 - V2zero) * Elast2
- Atot = A10 * V1zero + A20 * V2zero
- Btot = B10 * V1zero + B20 * V2zero
- A1 = qA1 / V1 * 1000000
- A2 = (Atot - qA1 * 1000000) / V2
- B1 = qB1 / V1 * 1000000
- B2 = (Btot - qB1 * 1000000) / V2
- d(qA1)/dt = Am * PermA * (A1 - A2) * (-1e-06)

Parameters
Lp = 0.02 cm*s^-1*mmHg^-1; PermB = 0.2 cm/s; PermA = 0 cm/s; p2zero = 0 mmHg; Elast2 = 135.951 mmHg/ml; Elast1 = 135.951 mmHg/ml; qA1 mole; RT = 1.934e+07 mmHg*cm^3*mol^-1; p1zero = 0 mmHg; V2 mL; V1 mL; B20 = 1 mM
Am = 1 cm^2; A20 = 0 mM; V2zero = 1 mL; qB1 mole; B10 = 0 mM; A10 = 1 mM; V1zero = 1 mL

Initial assignments
- V1 = V1zero
- V2 = V2zero
- qA1 = A10 * V1zero * 1e-06
- qB1 = B10 * V1zero * 1e-06

This is Comp2_OsmoticWaterSoluteExch_0 (Physiome JSim model).



MODEL NUMBER: 0116 MODEL NAME: Comp2_OsmoticWaterSoluteExch SHORT DESCRIPTION: Model describing 2 compartments with osmotic water and solute exchange (no solute water interaction) DETAILED DESCRIPTION: Model describing 2 compartments with osmotic water and solute exchange (no solute water interaction). Models uncoupled, independent fluxes of water and 2 solutes, A and B. Membrane separates 2 stirred tanks, of volumes V1 and V2, that have stretchable walls, rather stiff, with elastic coeff of 135.9 mmHg/ml means that the pressure required to add 1 ml water to the chamber, is equivalnet to raising a column of Hg by 13.59 cm. The density of mercury, Hg, is rho Hg =13.59508 g/ml, so ∆p = 1 cm H20 (with density 1) = 1.359508 mm Hg. Solute activities are assumed to be unity. In the steady state, achieved in about 15 seconds in the Figure, the osmotic pressure counter-balances the hydrostatic pressure. Given the Van’t Hoff equation for a solute with an activity coefficient of 1.0: PI = C.R.T, where PI is the osmotic pressure, C is concentration, Molar, and RT is the gas constant times the temperature in deg Kelvin..Using it as a test of the numerical solution of the differential equations, the steady state pressure difference of 18.131 mmHg (at 45 sec to be sure) should be balanced by C.RT, which is the final A1 of 0.93749 mM times an RT of 19.34*10^6 mmHg.cm^3/mole. This gives the result 18.131 mmHg, exactly correct to 5 decimals. This model is a simple one, and should be accurate: the result attests to the fidelity of the computation. Van’t Hoff had it right! This model contrasts with that of Kedem and Katchalsky (1958) in which the water and solute exchange through a small pore, with opposing velocities when the solute gradient provides the driving force, though it degrades if there's solute leakage.
SHORTCOMINGS/GENERAL COMMENTS: - Specific inadequacies or next level steps
KEY WORDS: compartment, exchange, osmosis, water, solute, Transport Physiology, Decoupled solute-solvent transport
REFERENCES: Katchalsky A and Curran PF. Nonequilibrium Thermodynamics in Biophysics. Cambridge, MA; Harvard University Press, 1965.
Kedem O and Katchalsky A. Thermodynamic analysis of the permeability of biological membranes to non-electrolytes. Biochim Biophys Acta 27: 229-246, 1958.
Stein WD. The Movement of Molecules across Cell Membranes. New York; Academic Press, 1967.
Stein WD. Transport and Diffusion across Cell Membranes. Orlando, Florida; Academic Press Inc., 1986.
Bassingthwaighte JB. A practical extension of hydrodynamic theory of porous transport for hydrophilic solutes. Microcirculation 13: 111-118, 2006. (for estimating sigma and Ppore from dimensions of solute and pore).
RELATED MODELS: 1. K & K coupled, inter-dependent fluxes of water and 1 solute. #0382
2. SigmaPore #0373: Permeability and reflection coefficient for a hard spherical solute. See bassingthwaighte 2006.
REVISION HISTORY: Original Author: JBB Date: 06/12/08 Revised by: BEJ Date:24may11 : update comment format Revised by: JBB Date:19.10.16: (yr, mo, day) references added
When citing JSim please use this reference: Butterworth E, Jardine BE, Raymond GM, Neal ML, Bassingthwaighte JB. JSim, an open-source modeling system for data analysis [v3; ref status: indexed, http://f1000r.es/3n0] F1000Research 2014, 2:288 (doi: 10.12688/f1000research.2-288.v3)